propionamide
Rattus norvegicus, Comparative Toxicogenomics Database, MeSH C034666

Propionamide analog results in decreased activity of protein:
- Ephx1 (PMID 18363382)
